Pathway: D-tagatose 6-phosphate degradation
Organism: Escherichia fergusonii (strain ATCC 35469 / DSM 13698 / CCUG 18766 / IAM 14443 / JCM 21226 / LMG 7866 / NBRC 102419 / NCTC 12128 / CDC 0568-73)

Class: Carbohydrate metabolism

Sub-pathway: D-glyceraldehyde 3-phosphate and glycerone phosphate from D-tagatose 6-phosphate
Step 2 of 2: D-tagatose-1,6-bisphosphate aldolase subunit KbaY, gene kbaY (EFER_4354), UniProt B7LMU4, EC 4.1.2.40
  D-tagatofuranose 1,6-bisphosphate = D-glyceraldehyde 3-phosphate + dihydroxyacetone phosphate [RHEA:22948]
  Cofactors: Zn(2+)
  Function: Catalytic subunit of the tagatose-1,6-bisphosphate aldolase KbaYZ, which catalyzes the reversible aldol condensation of dihydroxyacetone phosphate (DHAP or glycerone-phosphate) with glyceraldehyde 3-phosphate (G3P) to produce tagatose 1,6-bisphosphate (TBP). Requires KbaZ subunit for full activity and stability.
  Evidence for the pathway: by sequence model
Step 2 of 2: D-tagatose-1,6-bisphosphate aldolase subunit KbaZ, gene kbaZ (EFER_4361), UniProt B7LMV1
  Function: Component of the tagatose-1,6-bisphosphate aldolase KbaYZ that is required for full activity and stability of the Y subunit. Could have a chaperone-like function for the proper and stable folding of KbaY. When expressed alone, KbaZ does not show any aldolase activity.
  Evidence for the pathway: by sequence model
